Mechanisms underlying NET formation
Exploring neutrophil extracellular traps: mechanisms of immune regulation and future therapeutic potential. Fan Gao, et al. Exp Hematol Oncol. 2025;14(NA). PMC12123823, F1

Mechanisms underlying NET formation. The genesis of NETs can be delineated into three principal mechanisms. The initial pathway, termed "suicidal NETosis", commences with nuclear membrane disintegration, followed by the dissolution of cellular polarity, chromatin decondensation, and ultimately, cell membrane rupture leading to cell death. A second pathway, identified as "vital NETosis", involves the encapsulation of decondensed chromatin within vesicles that are extruded from the cell, a process that does not entail cell demise. The final mechanism is mitochondrial DNA-dependent NETosis, which, akin to viable NETosis, is not associated with cell death and is specific to the viable NET formation

Text mining of the figure suggests these Homo sapiens genes: MPO, RIPK3, MLKL, GSDMD, CDK4, CDK6
